3,5-diethoxycarbonyl-1,4-dihydrocollidine
Mus musculus, Comparative Toxicogenomics Database, MeSH C530773

3,5-diethoxycarbonyl-1,4-dihydrocollidine results in increased expression of mRNA:
- Cd44, Gja1, Il6st, Kit, Sult2b1, Thy1 (PMID 27052460)
- Il6, Myd88, Nfkb1, Nfkb2, Nlrp3, Tlr4 (PMID 37544346)
- Eef2, Myh7, Nppb, Slc2a1, Slc2a4 (PMID 20512997)
- Il1b, Il1rn, Krt19, Tnf (PMID 30825315)
- Cyp2b10, Epcam, Tacstd2 (PMID 21826054)
- Abcb1a, Abcb4 (PMID 8707270)
- Hif1a, Stat3 (PMID 38104874)
- Krt18, Krt8 (PMID 10751352)
- Mapt (PMID 10051481)

3,5-diethoxycarbonyl-1,4-dihydrocollidine results in increased expression of protein:
- Casp1, Gpt, Il1b, Myd88, Nlrp3, Pycard, Tlr4 (PMID 37544346)
- Epcam, Il6, Il6st, Krt19, Pkm, Sult2b1 (PMID 27052460)
- Got1, Hif1a, Stat3, Tnf (PMID 38104874)
- Il17a (PMID 30825315)
- Mapt (PMID 10051481)
- Sgk1 (PMID 23620592)
- Slc2a4 (PMID 20512997)

3,5-diethoxycarbonyl-1,4-dihydrocollidine results in decreased expression of mRNA:
- Acads, Cpt2, Fabp3, Ucp3 (PMID 20512997)

3,5-diethoxycarbonyl-1,4-dihydrocollidine results in decreased expression of protein:
- Lep, Ucp3 (PMID 20512997)
- Ctnnb1 (PMID 23620592)

3,5-diethoxycarbonyl-1,4-dihydrocollidine results in increased secretion of protein:
- Il1b, Il6, Tnf (PMID 38104874)

3,5-diethoxycarbonyl-1,4-dihydrocollidine affects the localization of protein:
- Foxo3 (PMID 23620592)

3,5-diethoxycarbonyl-1,4-dihydrocollidine results in increased expression of mRNA alternative form:
- Mapt (PMID 10051481)

3,5-diethoxycarbonyl-1,4-dihydrocollidine results in increased phosphorylation of protein:
- Rela (PMID 37544346)

Interactions in context:
- fuzheng huayu inhibits the reaction [3,5-diethoxycarbonyl-1,4-dihydrocollidine results in increased expression of ACTA2 protein] (PMID 37544346)
- fuzheng huayu inhibits the reaction [3,5-diethoxycarbonyl-1,4-dihydrocollidine results in increased expression of CASP1 protein] (PMID 37544346)
- SULT2B1 protein promotes the reaction [3,5-diethoxycarbonyl-1,4-dihydrocollidine results in increased expression of CD44 mRNA] (PMID 27052460)
- [NFE2L2 gene mutant form results in increased susceptibility to 3,5-diethoxycarbonyl-1,4-dihydrocollidine] which results in increased expression of CSF2 protein (PMID 30825315)
- CTNNB1 mutant form inhibits the reaction [3,5-diethoxycarbonyl-1,4-dihydrocollidine affects the localization of FOXO3 protein] (PMID 23620592)
- CTNNB1 mutant form inhibits the reaction [3,5-diethoxycarbonyl-1,4-dihydrocollidine results in increased expression of SGK1 protein] (PMID 23620592)
- CTNNB1 protein results in decreased susceptibility to 3,5-diethoxycarbonyl-1,4-dihydrocollidine (PMID 23620592)
- GW 3965 inhibits the reaction [3,5-diethoxycarbonyl-1,4-dihydrocollidine results in increased expression of EPCAM protein] (PMID 27052460)
- SULT2B1 protein promotes the reaction [3,5-diethoxycarbonyl-1,4-dihydrocollidine results in increased expression of EPCAM protein] (PMID 27052460)
- SULT2B1 protein promotes the reaction [3,5-diethoxycarbonyl-1,4-dihydrocollidine results in increased expression of GJA1 mRNA] (PMID 27052460)
- cucurbitacin B inhibits the reaction [3,5-diethoxycarbonyl-1,4-dihydrocollidine results in increased expression of GOT1 protein] (PMID 38104874)
- Ursodeoxycholic Acid inhibits the reaction [3,5-diethoxycarbonyl-1,4-dihydrocollidine results in increased expression of GOT1 protein] (PMID 38104874)
- cucurbitacin B inhibits the reaction [3,5-diethoxycarbonyl-1,4-dihydrocollidine results in increased expression of GPT protein] (PMID 38104874)
- fuzheng huayu inhibits the reaction [3,5-diethoxycarbonyl-1,4-dihydrocollidine results in increased expression of GPT protein] (PMID 37544346)
- Ursodeoxycholic Acid inhibits the reaction [3,5-diethoxycarbonyl-1,4-dihydrocollidine results in increased expression of GPT protein] (PMID 38104874)
- 3,5-diethoxycarbonyl-1,4-dihydrocollidine results in increased phosphorylation of and results in decreased activity of GSK3B protein (PMID 20512997)
- cucurbitacin B inhibits the reaction [3,5-diethoxycarbonyl-1,4-dihydrocollidine results in increased expression of HIF1A mRNA] (PMID 38104874)
- cucurbitacin B inhibits the reaction [3,5-diethoxycarbonyl-1,4-dihydrocollidine results in increased expression of HIF1A protein] (PMID 38104874)
- Ursodeoxycholic Acid inhibits the reaction [3,5-diethoxycarbonyl-1,4-dihydrocollidine results in increased expression of HIF1A mRNA] (PMID 38104874)
- Ursodeoxycholic Acid inhibits the reaction [3,5-diethoxycarbonyl-1,4-dihydrocollidine results in increased expression of HIF1A protein] (PMID 38104874)
- [NFE2L2 gene mutant form results in increased susceptibility to 3,5-diethoxycarbonyl-1,4-dihydrocollidine] which results in increased expression of IFNG protein (PMID 30825315)
- [NFE2L2 gene mutant form results in increased susceptibility to 3,5-diethoxycarbonyl-1,4-dihydrocollidine] which results in increased expression of IL12A protein (PMID 30825315)
- [NFE2L2 gene mutant form results in increased susceptibility to 3,5-diethoxycarbonyl-1,4-dihydrocollidine] which results in increased expression of IL12B protein (PMID 30825315)
- NFE2L2 gene mutant form promotes the reaction [3,5-diethoxycarbonyl-1,4-dihydrocollidine results in increased expression of IL17A protein] (PMID 30825315)
- cucurbitacin B inhibits the reaction [3,5-diethoxycarbonyl-1,4-dihydrocollidine results in increased secretion of IL1B protein] (PMID 38104874)
- fuzheng huayu inhibits the reaction [3,5-diethoxycarbonyl-1,4-dihydrocollidine results in increased expression of IL1B mRNA] (PMID 37544346)
- fuzheng huayu inhibits the reaction [3,5-diethoxycarbonyl-1,4-dihydrocollidine results in increased expression of IL1B protein] (PMID 37544346)
- NFE2L2 gene mutant form promotes the reaction [3,5-diethoxycarbonyl-1,4-dihydrocollidine results in increased expression of IL1B mRNA] (PMID 30825315)
- [NFE2L2 gene mutant form results in increased susceptibility to 3,5-diethoxycarbonyl-1,4-dihydrocollidine] which results in increased expression of IL1B protein (PMID 30825315)
- Ursodeoxycholic Acid inhibits the reaction [3,5-diethoxycarbonyl-1,4-dihydrocollidine results in increased secretion of IL1B protein] (PMID 38104874)
- NFE2L2 gene mutant form promotes the reaction [3,5-diethoxycarbonyl-1,4-dihydrocollidine results in increased expression of IL1RN mRNA] (PMID 30825315)
- [NFE2L2 gene mutant form results in increased susceptibility to 3,5-diethoxycarbonyl-1,4-dihydrocollidine] which results in increased expression of IL3 protein (PMID 30825315)
- [NFE2L2 gene mutant form results in increased susceptibility to 3,5-diethoxycarbonyl-1,4-dihydrocollidine] which results in increased expression of IL5 protein (PMID 30825315)
- cucurbitacin B inhibits the reaction [3,5-diethoxycarbonyl-1,4-dihydrocollidine results in increased expression of IL6 mRNA] (PMID 38104874)
- cucurbitacin B inhibits the reaction [3,5-diethoxycarbonyl-1,4-dihydrocollidine results in increased expression of IL6 protein] (PMID 38104874)
- cucurbitacin B inhibits the reaction [3,5-diethoxycarbonyl-1,4-dihydrocollidine results in increased secretion of IL6 protein] (PMID 38104874)
- fuzheng huayu inhibits the reaction [3,5-diethoxycarbonyl-1,4-dihydrocollidine results in increased expression of IL6 mRNA] (PMID 37544346)
- SULT2B1 protein promotes the reaction [3,5-diethoxycarbonyl-1,4-dihydrocollidine results in increased expression of IL6 protein] (PMID 27052460)
- Ursodeoxycholic Acid inhibits the reaction [3,5-diethoxycarbonyl-1,4-dihydrocollidine results in increased expression of IL6 mRNA] (PMID 38104874)
- Ursodeoxycholic Acid inhibits the reaction [3,5-diethoxycarbonyl-1,4-dihydrocollidine results in increased expression of IL6 protein] (PMID 38104874)
- Ursodeoxycholic Acid inhibits the reaction [3,5-diethoxycarbonyl-1,4-dihydrocollidine results in increased secretion of IL6 protein] (PMID 38104874)
- SULT2B1 protein promotes the reaction [3,5-diethoxycarbonyl-1,4-dihydrocollidine results in increased expression of IL6ST mRNA] (PMID 27052460)
- SULT2B1 protein promotes the reaction [3,5-diethoxycarbonyl-1,4-dihydrocollidine results in increased expression of IL6ST protein] (PMID 27052460)
- KEAP1 gene affects the susceptibility to 3,5-diethoxycarbonyl-1,4-dihydrocollidine (PMID 30215777)
- KEAP1 gene mutant form promotes the reaction [3,5-diethoxycarbonyl-1,4-dihydrocollidine results in increased expression of KRT19 mRNA] (PMID 30825315)
- KEAP1 gene mutant form results in decreased susceptibility to 3,5-diethoxycarbonyl-1,4-dihydrocollidine (PMID 30825315)
- SULT2B1 protein promotes the reaction [3,5-diethoxycarbonyl-1,4-dihydrocollidine results in increased expression of KIT mRNA] (PMID 27052460)
- GW 3965 inhibits the reaction [3,5-diethoxycarbonyl-1,4-dihydrocollidine results in increased expression of KRT19 protein] (PMID 27052460)
- NFE2L2 gene mutant form promotes the reaction [3,5-diethoxycarbonyl-1,4-dihydrocollidine results in increased expression of KRT19 mRNA] (PMID 30825315)
- SULT2B1 protein promotes the reaction [3,5-diethoxycarbonyl-1,4-dihydrocollidine results in increased expression of KRT19 protein] (PMID 27052460)
- KRT8 protein results in decreased susceptibility to 3,5-diethoxycarbonyl-1,4-dihydrocollidine (PMID 10751352)
- fuzheng huayu inhibits the reaction [3,5-diethoxycarbonyl-1,4-dihydrocollidine results in increased expression of MYD88 mRNA] (PMID 37544346)
- fuzheng huayu inhibits the reaction [3,5-diethoxycarbonyl-1,4-dihydrocollidine results in increased expression of MYD88 protein] (PMID 37544346)
- NFE2L2 gene mutant form promotes the reaction [3,5-diethoxycarbonyl-1,4-dihydrocollidine results in increased expression of TNF mRNA] (PMID 30825315)
- NFE2L2 gene mutant form results in increased susceptibility to 3,5-diethoxycarbonyl-1,4-dihydrocollidine (PMID 30825315)
- fuzheng huayu inhibits the reaction [3,5-diethoxycarbonyl-1,4-dihydrocollidine results in increased expression of NFKB1 mRNA] (PMID 37544346)
- fuzheng huayu inhibits the reaction [3,5-diethoxycarbonyl-1,4-dihydrocollidine results in increased expression of NFKB2 mRNA] (PMID 37544346)
- fuzheng huayu inhibits the reaction [3,5-diethoxycarbonyl-1,4-dihydrocollidine results in increased expression of NLRP3 mRNA] (PMID 37544346)
- fuzheng huayu inhibits the reaction [3,5-diethoxycarbonyl-1,4-dihydrocollidine results in increased expression of NLRP3 protein] (PMID 37544346)
- 3,5-diethoxycarbonyl-1,4-dihydrocollidine results in increased activity of and affects the localization of NR1I3 protein (PMID 21826054)
- NR1I3 protein affects the susceptibility to 3,5-diethoxycarbonyl-1,4-dihydrocollidine (PMID 21826054)
- GW 3965 inhibits the reaction [3,5-diethoxycarbonyl-1,4-dihydrocollidine results in increased expression of PKM protein] (PMID 27052460)
- SULT2B1 protein promotes the reaction [3,5-diethoxycarbonyl-1,4-dihydrocollidine results in increased expression of PKM protein] (PMID 27052460)
- fuzheng huayu inhibits the reaction [3,5-diethoxycarbonyl-1,4-dihydrocollidine results in increased expression of PYCARD protein] (PMID 37544346)
- fuzheng huayu inhibits the reaction [3,5-diethoxycarbonyl-1,4-dihydrocollidine results in increased phosphorylation of RELA protein] (PMID 37544346)
- cucurbitacin B inhibits the reaction [3,5-diethoxycarbonyl-1,4-dihydrocollidine results in increased expression of STAT3 mRNA] (PMID 38104874)
- cucurbitacin B inhibits the reaction [3,5-diethoxycarbonyl-1,4-dihydrocollidine results in increased expression of STAT3 protein] (PMID 38104874)
- Ursodeoxycholic Acid inhibits the reaction [3,5-diethoxycarbonyl-1,4-dihydrocollidine results in increased expression of STAT3 mRNA] (PMID 38104874)
- Ursodeoxycholic Acid inhibits the reaction [3,5-diethoxycarbonyl-1,4-dihydrocollidine results in increased expression of STAT3 protein] (PMID 38104874)
- SULT2B1 protein inhibits the reaction [3,5-diethoxycarbonyl-1,4-dihydrocollidine results in increased abundance of 22-hydroxycholesterol] (PMID 27052460)
- SULT2B1 protein inhibits the reaction [3,5-diethoxycarbonyl-1,4-dihydrocollidine results in increased abundance of 24,25-epoxycholesterol] (PMID 27052460)
- SULT2B1 protein inhibits the reaction [3,5-diethoxycarbonyl-1,4-dihydrocollidine results in increased abundance of 25-hydroxycholesterol] (PMID 27052460)
- SULT2B1 protein promotes the reaction [3,5-diethoxycarbonyl-1,4-dihydrocollidine results in increased expression of THY1 mRNA] (PMID 27052460)
- fuzheng huayu inhibits the reaction [3,5-diethoxycarbonyl-1,4-dihydrocollidine results in increased expression of TLR4 mRNA] (PMID 37544346)
- fuzheng huayu inhibits the reaction [3,5-diethoxycarbonyl-1,4-dihydrocollidine results in increased expression of TLR4 protein] (PMID 37544346)
- cucurbitacin B inhibits the reaction [3,5-diethoxycarbonyl-1,4-dihydrocollidine results in increased expression of TNF mRNA] (PMID 38104874)
- cucurbitacin B inhibits the reaction [3,5-diethoxycarbonyl-1,4-dihydrocollidine results in increased expression of TNF protein] (PMID 38104874)
- cucurbitacin B inhibits the reaction [3,5-diethoxycarbonyl-1,4-dihydrocollidine results in increased secretion of TNF protein] (PMID 38104874)
- fuzheng huayu inhibits the reaction [3,5-diethoxycarbonyl-1,4-dihydrocollidine results in increased expression of TNF mRNA] (PMID 37544346)
- Ursodeoxycholic Acid inhibits the reaction [3,5-diethoxycarbonyl-1,4-dihydrocollidine results in increased expression of TNF mRNA] (PMID 38104874)
- Ursodeoxycholic Acid inhibits the reaction [3,5-diethoxycarbonyl-1,4-dihydrocollidine results in increased expression of TNF protein] (PMID 38104874)
- Ursodeoxycholic Acid inhibits the reaction [3,5-diethoxycarbonyl-1,4-dihydrocollidine results in increased secretion of TNF protein] (PMID 38104874)

Effects on cell and tissue processes:
- 3,5-diethoxycarbonyl-1,4-dihydrocollidine results in increased collagen fibril organization, in Liver (PMID 37544346)
- fuzheng huayu inhibits the reaction [3,5-diethoxycarbonyl-1,4-dihydrocollidine results in increased collagen fibril organization], in Liver (PMID 37544346)
- 3,5-diethoxycarbonyl-1,4-dihydrocollidine results in increased leukocyte migration involved in inflammatory response, in Liver (PMID 37544346)
- fuzheng huayu inhibits the reaction [3,5-diethoxycarbonyl-1,4-dihydrocollidine results in increased leukocyte migration involved in inflammatory response], in Liver (PMID 37544346)
- 3,5-diethoxycarbonyl-1,4-dihydrocollidine results in increased positive regulation of cholesterol metabolic process, in Liver, Multipotent Stem Cells (PMID 27052460)
- [3,5-diethoxycarbonyl-1,4-dihydrocollidine results in increased positive regulation of cholesterol metabolic process] which results in increased abundance of 22-hydroxycholesterol, in Liver, Multipotent Stem Cells (PMID 27052460)
- [3,5-diethoxycarbonyl-1,4-dihydrocollidine results in increased positive regulation of cholesterol metabolic process] which results in increased abundance of 24,25-epoxycholesterol, in Liver, Multipotent Stem Cells (PMID 27052460)
- [3,5-diethoxycarbonyl-1,4-dihydrocollidine results in increased positive regulation of cholesterol metabolic process] which results in increased abundance of 25-hydroxycholesterol, in Liver, Multipotent Stem Cells (PMID 27052460)
- 3,5-diethoxycarbonyl-1,4-dihydrocollidine results in increased positive regulation of epithelial cell proliferation, in Liver, Multipotent Stem Cells (PMID 27052460)
- SULT2B1 protein promotes the reaction [3,5-diethoxycarbonyl-1,4-dihydrocollidine results in increased positive regulation of epithelial cell proliferation], in Liver, Multipotent Stem Cells (PMID 27052460)
- 3,5-diethoxycarbonyl-1,4-dihydrocollidine results in increased positive regulation of neutrophil extravasation, in Liver (PMID 38104874)
- cucurbitacin B inhibits the reaction [3,5-diethoxycarbonyl-1,4-dihydrocollidine results in increased positive regulation of neutrophil extravasation], in Liver (PMID 38104874)
- Ursodeoxycholic Acid inhibits the reaction [3,5-diethoxycarbonyl-1,4-dihydrocollidine results in increased positive regulation of neutrophil extravasation], in Liver (PMID 38104874)
- 3,5-diethoxycarbonyl-1,4-dihydrocollidine results in decreased positive regulation of organelle organization, in Hepatocytes, Cell Membrane, Bile Canaliculi (PMID 31102694)
